D-3-phosphoglycerate dehydrogenase (gene PHGDH, UniProt O43175, HMDBP00922, locus 1p12); also called 3-PGDH

Organism: Homo sapiens
EC: 1.1.1.95, 1.1.1.399, 1.1.1.37
General function: Involved in phosphoglycerate dehydrogenase activity
Domains: 2-Hacid_dh (PF00389), 2-Hacid_dh_C (PF02826)

Reactions
reaction R01513 (experimental data)

Pathways
3-Phosphoglycerate dehydrogenase deficiency (SMP00721); Dihydropyrimidine Dehydrogenase Deficiency (DHPD) (SMP00179); Dimethylglycine Dehydrogenase Deficiency (SMP00484); Dimethylglycine Dehydrogenase Deficiency (SMP00242); Glycine, serine and threonine metabolism (map00260); Glycine, serine and threonine metabolism (map00260); Hyperglycinemia, non-ketotic (SMP00485); L-serine biosynthesis; Non Ketotic Hyperglycinemia (SMP00223); Sarcosinemia (SMP00244)

Associated metabolites
3-Phosphoglyceric acid; Phosphohydroxypyruvic acid; NAD; NADH; Oxoglutaric acid; 2-Hydroxyglutarate; Hydrogen Ion; D-2-Hydroxyglutaric acid

Gene Ontology
Biological process: cellular nitrogen compound metabolic process; brain development; L-serine biosynthetic process
Cellular component: cytosol
Function: binding; nucleotide binding; catalytic activity; cofactor binding; oxidoreductase activity; nad or nadh binding; oxidoreductase activity, acting on ch-oh group of donors; oxidoreductase activity, acting on the ch-oh group of donors, nad or nadp as acceptor; phosphoglycerate dehydrogenase activity
Molecular function: electron carrier activity; NAD binding; phosphoglycerate dehydrogenase activity
Process: metabolic process; cellular metabolic process; oxidation reduction; cellular amino acid and derivative metabolic process; cellular amino acid metabolic process; serine family amino acid metabolic process; l-serine metabolic process; l-serine biosynthetic process

References
PMID 14702039, PMID 15489334, PMID 16710414, PMID 18669648, PMID 10713460, PMID 11055895, PMID 11751922, PMID 16949628, PMID 18378410, PMID 19235232